SBML model, repository LucaSforza/sbml2sim: Signaling by EGFR in Cancer (part 1 of 3)

Organism: Homo sapiens
Annotated as: Reactome R-HSA-1643713

The pathway "Signaling by EGFR in Cancer" shows signaling by constitutively active EGFR cancer variants in the context of "Signaling by EGFR", allowing users to compare cancer events with the wild-type EGFR events. Red lines emphasize cancer related events and physical entities, while wild-type entities and events are shaded. Please refer to "Signaling by Ligand-Responsive EGFR Variants in Cancer", "Signaling by EGFRvIII in Cancer" and "Signaling by Overexpressed Wild-Type EGFR in Cancer" for detailed pathway summations.

Compartments: plasma membrane GO:0005886; cytosol GO:0005829; extracellular region GO:0005576

Species
- Resistant ligand-responsive EGFR mutants [plasma membrane]: symbol species_1220585; initial 2.52056; Reactome R-HSA-1220585; UniProt P00533 EGFR; UniProt Q16543 CDC37; UniProt P07900 HSP90AA1; UniProt P01133 EGF. Derived from a Reactome DefinedSet. This is a list of alternative entities, any of which can perform the given function
- GRB2:GAB1 [cytosol]: symbol species_179849; initial 1.18315; Reactome R-HSA-179849; UniProt Q13480 GAB1; UniProt P62993 GRB2; Reactome R-MMU-179849; Reactome R-RNO-179849; Reactome R-CFA-179849; Reactome R-BTA-179849; Reactome R-SSC-179849. Derived from a Reactome Complex. Here is Reactomes nested structure for this complex: (Q13480, P62993). Reactome uses a nested structure for complexes, which cannot be fully represented in SBML Level 3 Version 1 core
- p-5Y-EGFRvIII:PLCG1 [plasma membrane]: symbol species_5637698; initial 2.3493; Reactome R-HSA-5637698; UniProt P00533 EGFR; UniProt P19174 PLCG1; UniProt Q16543 CDC37; UniProt P07900 HSP90AA1. Derived from a Reactome Complex. Here is Reactomes nested structure for this complex: (2xP00533, P19174, 4xQ16543, 4xP07900). Reactome uses a nested structure for complexes, which cannot be fully represented in SBML Level 3 Version 1 core
- p-5Y-EGFRvIII mutant dimer [plasma membrane]: symbol species_1248654; initial 2.39532; Reactome R-HSA-1248654; UniProt P00533 EGFR; UniProt Q16543 CDC37; UniProt P07900 HSP90AA1. Derived from a Reactome Complex. Here is Reactomes nested structure for this complex: (2xP00533, 4xQ16543, 4xP07900). Reactome uses a nested structure for complexes, which cannot be fully represented in SBML Level 3 Version 1 core
- Ligand-responsive p-6Y-EGFR mutant dimers [plasma membrane]: symbol species_1181062; initial 2.73494; Reactome R-HSA-1181062; UniProt P00533 EGFR; UniProt Q16543 CDC37; UniProt P07900 HSP90AA1; UniProt P01133 EGF. Derived from a Reactome DefinedSet. This is a list of alternative entities, any of which can perform the given function
- Ligand-responsive p-6Y-EGFR mutants:PLCG1 [plasma membrane]: symbol species_1247845; initial 0.592654; Reactome R-HSA-1247845; UniProt P00533 EGFR; UniProt P19174 PLCG1; UniProt Q16543 CDC37; UniProt P07900 HSP90AA1; UniProt P01133 EGF. Derived from a Reactome Complex. Here is Reactomes nested structure for this complex: (100xP00533, P19174, 16xQ16543, 16xP07900, 4xP01133). Reactome uses a nested structure for complexes, which cannot be fully represented in SBML Level 3 Version 1 core
- EGF:Ligand-responsive EGFR mutants dimer [plasma membrane]: symbol species_1500847; initial 1.00567; Reactome R-HSA-1500847; UniProt P00533 EGFR; UniProt Q16543 CDC37; UniProt P07900 HSP90AA1; UniProt P01133 EGF. Derived from a Reactome Complex. Here is Reactomes nested structure for this complex: (50xP00533, 8xQ16543, 8xP07900, 4xP01133). Reactome uses a nested structure for complexes, which cannot be fully represented in SBML Level 3 Version 1 core
- Ligand-responsive EGFR mutants dimer [plasma membrane]: symbol species_1500849; initial 2.30469; Reactome R-HSA-1500849; UniProt P00533 EGFR; UniProt Q16543 CDC37; UniProt P07900 HSP90AA1. Derived from a Reactome Complex. Here is Reactomes nested structure for this complex: (50xP00533, 8xQ16543, 8xP07900). Reactome uses a nested structure for complexes, which cannot be fully represented in SBML Level 3 Version 1 core
- p21 RAS:GTP [plasma membrane]: symbol species_109783; initial 0.833324; Reactome R-HSA-109783; UniProt P01111 NRAS; UniProt P01116 KRAS; UniProt P01112 HRAS; CHEBI:37565; Reactome R-MMU-109783; Reactome R-RNO-109783; Reactome R-CFA-109783. Derived from a Reactome Complex. Here is Reactomes nested structure for this complex: (P01111, P01116, P01112, P01116, 37565). Reactome uses a nested structure for complexes, which cannot be fully represented in SBML Level 3 Version 1 core
- Benzoquinoid ansamycins [cytosol]: symbol species_1217511; initial 1.66191; Reactome R-ALL-1217511. Derived from a Reactome DefinedSet. This is a list of alternative entities, any of which can perform the given function
- Ligand-responsive p-6Y-EGFR mutants:p-Y472,771,783,1254-PLCG1 [plasma membrane]: symbol species_1247846; initial 1.43219; Reactome R-HSA-1247846; UniProt P00533 EGFR; UniProt P19174 PLCG1; UniProt Q16543 CDC37; UniProt P07900 HSP90AA1; UniProt P01133 EGF. Derived from a Reactome Complex. Here is Reactomes nested structure for this complex: (100xP00533, P19174, 16xQ16543, 16xP07900, 4xP01133). Reactome uses a nested structure for complexes, which cannot be fully represented in SBML Level 3 Version 1 core
- EGF-like ligands:EGFR dimer [plasma membrane]: symbol species_9624420; initial 1.88661; Reactome R-HSA-9624420; UniProt O14944 EREG; UniProt P00533 EGFR; UniProt Q99075 HBEGF; UniProt P35070 BTC; UniProt Q6UW88 EPGN; UniProt P15514 AREG; UniProt P01135 TGFA. Derived from a Reactome Complex. Here is Reactomes nested structure for this complex: (2xO14944, 2xP00533, 2xQ99075, 2xP35070, 2xQ6UW88, 2xP15514, 2xP01135, 2xP01133). Reactome uses a nested structure for complexes, which cannot be fully represented in SBML Level 3 Version 1 core
- PI(4,5)P2 [plasma membrane]: symbol species_179856; initial 1.09435; CHEBI:58456; Reactome R-ALL-179856. Derived from a Reactome SimpleEntity. This is a small compound
- EGF [extracellular region]: symbol species_179863; initial 1.5402; UniProt P01133 EGF; Reactome R-HSA-179863; Reactome R-MMU-179863; Reactome R-RNO-179863; Reactome R-CFA-179863; Reactome R-SSC-179863; Reactome R-XTR-179863; Reactome R-GGA-179863. Derived from a Reactome EntityWithAccessionedSequence. This is a protein
- Covalent EGFR tyrosine kinase inhibitors [cytosol]: symbol species_1216522; initial 2.85669; Reactome R-ALL-1216522. Derived from a Reactome DefinedSet. This is a list of alternative entities, any of which can perform the given function
- Ligand-responsive p-6Y-EGFR mutants:SHC1 [plasma membrane]: symbol species_1225858; initial 2.74859; Reactome R-HSA-1225858; UniProt P00533 EGFR; UniProt Q16543 CDC37; UniProt P07900 HSP90AA1; UniProt P01133 EGF; UniProt P29353 SHC1. Derived from a Reactome Complex. Here is Reactomes nested structure for this complex: (100xP00533, 16xQ16543, 16xP07900, 4xP01133, P29353). Reactome uses a nested structure for complexes, which cannot be fully represented in SBML Level 3 Version 1 core
- p-4Y-PLCG1 [plasma membrane]: symbol species_167679; initial 1.90714; UniProt P19174 PLCG1; Reactome R-HSA-167679; Reactome R-MMU-167679; Reactome R-RNO-167679; Reactome R-CFA-167679; Reactome R-BTA-167679; Reactome R-SSC-167679; Reactome R-DRE-167679. Derived from a Reactome EntityWithAccessionedSequence. This is a protein
- ADP [cytosol]: symbol species_29370; initial 2.15189; CHEBI:456216; Reactome R-ALL-29370. Derived from a Reactome SimpleEntity. This is a small compound
- Ligand-responsive p-6Y-EGFR mutants:p-Y349,350-SHC1 [plasma membrane]: symbol species_1225854; initial 0.424808; Reactome R-HSA-1225854; UniProt P00533 EGFR; UniProt Q16543 CDC37; UniProt P07900 HSP90AA1; UniProt P01133 EGF; UniProt P29353 SHC1. Derived from a Reactome Complex. Here is Reactomes nested structure for this complex: (100xP00533, 16xQ16543, 16xP07900, 4xP01133, P29353). Reactome uses a nested structure for complexes, which cannot be fully represented in SBML Level 3 Version 1 core
- Sensitive ligand-responsive EGFR mutants:Non-covalent EGFR TKIs [plasma membrane]: symbol species_1220587; initial 1.82091; Reactome R-HSA-1220587; UniProt P00533 EGFR; UniProt Q16543 CDC37; UniProt P07900 HSP90AA1; UniProt P01133 EGF. Derived from a Reactome Complex. Here is Reactomes nested structure for this complex: (2x5692, 76xP00533, 2x4920, 2x4941, 2x5717, 8xQ16543, 8xP07900, 2xP01133). Reactome uses a nested structure for complexes, which cannot be fully represented in SBML Level 3 Version 1 core
- PLCG1 [plasma membrane]: symbol species_167682; initial 0.0489017; UniProt P19174 PLCG1; Reactome R-HSA-167682; Reactome R-MMU-167682; Reactome R-RNO-167682; Reactome R-CFA-167682; Reactome R-BTA-167682; Reactome R-SSC-167682; Reactome R-DRE-167682. Derived from a Reactome EntityWithAccessionedSequence. This is a protein
- EGF:Ligand-responsive EGFR mutants:HSP90:CDC37 [plasma membrane]: symbol species_1220578; initial 0.72866; Reactome R-HSA-1220578; UniProt P00533 EGFR; UniProt Q16543 CDC37; UniProt P07900 HSP90AA1; UniProt P01133 EGF. Derived from a Reactome DefinedSet. This is a list of alternative entities, any of which can perform the given function
- Ligand-responsive EGFR mutants:HSP90:CDC37 [plasma membrane]: symbol species_1218825; initial 0.411695; Reactome R-HSA-1218825; UniProt P00533 EGFR; UniProt Q16543 CDC37; UniProt P07900 HSP90AA1. Derived from a Reactome DefinedSet. This is a list of alternative entities, any of which can perform the given function
- GDP [cytosol]: symbol species_29420; initial 2.41253; CHEBI:58189; Reactome R-ALL-29420. Derived from a Reactome SimpleEntity. This is a small compound
- Ligand-responsive p-6Y-EGFR mutants:p-Y371-CBL [plasma membrane]: symbol species_1225857; initial 0.470037; Reactome R-HSA-1225857; UniProt P22681 CBL; UniProt P00533 EGFR; UniProt Q16543 CDC37; UniProt P07900 HSP90AA1; UniProt P01133 EGF. Derived from a Reactome Complex. Here is Reactomes nested structure for this complex: (2xP22681, 100xP00533, 16xQ16543, 16xP07900, 4xP01133). Reactome uses a nested structure for complexes, which cannot be fully represented in SBML Level 3 Version 1 core
- p-5Y-EGFRvIII:SHC1 [plasma membrane]: symbol species_5637701; initial 1.20283; Reactome R-HSA-5637701; UniProt P00533 EGFR; UniProt Q16543 CDC37; UniProt P07900 HSP90AA1; UniProt P29353 SHC1. Derived from a Reactome Complex. Here is Reactomes nested structure for this complex: (2xP00533, 4xQ16543, 4xP07900, P29353). Reactome uses a nested structure for complexes, which cannot be fully represented in SBML Level 3 Version 1 core
- p-5Y-EGFRvIII:GRB2:GAB1:PI3K [plasma membrane]: symbol species_5637693; initial 0.389371; Reactome R-HSA-5637693; UniProt P42336 PIK3CA; UniProt P00533 EGFR; UniProt Q16543 CDC37; UniProt P07900 HSP90AA1; UniProt Q13480 GAB1; UniProt P62993 GRB2; UniProt P27986 PIK3R1. Derived from a Reactome Complex. Here is Reactomes nested structure for this complex: (P42336, 2xP00533, 4xQ16543, 4xP07900, Q13480, P62993, P27986). Reactome uses a nested structure for complexes, which cannot be fully represented in SBML Level 3 Version 1 core
- p-5Y-EGFRvIII:GRB2:SOS1 [plasma membrane]: symbol species_5637697; initial 0.326426; Reactome R-HSA-5637697; UniProt P00533 EGFR; UniProt Q07889 SOS1; UniProt Q16543 CDC37; UniProt P07900 HSP90AA1; UniProt P62993 GRB2. Derived from a Reactome Complex. Here is Reactomes nested structure for this complex: (2xP00533, Q07889, 4xQ16543, 4xP07900, P62993). Reactome uses a nested structure for complexes, which cannot be fully represented in SBML Level 3 Version 1 core
- Ub [cytosol]: symbol species_113595; initial 2.99677; Reactome R-HSA-113595; UniProt P0CG48 UBC; UniProt P0CG47 UBB; UniProt P62979 RPS27A; UniProt P62987 UBA52; Reactome R-MMU-113595; Reactome R-RNO-113595; Reactome R-CFA-113595. Derived from a Reactome DefinedSet. This is a list of alternative entities, any of which can perform the given function
- HSP90:Benzoquinoid ansamycins [cytosol]: symbol species_1218829; initial 0.654771; Reactome R-HSA-1218829; UniProt P07900 HSP90AA1. Derived from a Reactome Complex. Here is Reactomes nested structure for this complex: (2x7751, 2x5984, 2x9829, 2xP07900, 2x9827, 2x9828). Reactome uses a nested structure for complexes, which cannot be fully represented in SBML Level 3 Version 1 core
- p-5Y-EGFRvIII:p-Y349,Y350-SHC1 [plasma membrane]: symbol species_5637703; initial 1.5388; Reactome R-HSA-5637703; UniProt P00533 EGFR; UniProt Q16543 CDC37; UniProt P07900 HSP90AA1; UniProt P29353 SHC1. Derived from a Reactome Complex. Here is Reactomes nested structure for this complex: (2xP00533, 4xQ16543, 4xP07900, P29353). Reactome uses a nested structure for complexes, which cannot be fully represented in SBML Level 3 Version 1 core
- Resistant ligand-responsive EGFR mutants:Covalent EGFR TKIs [plasma membrane]: symbol species_1220579; initial 2.51734; Reactome R-HSA-1220579; UniProt P00533 EGFR; UniProt Q16543 CDC37; UniProt P07900 HSP90AA1; UniProt P01133 EGF. Derived from a Reactome Complex. Here is Reactomes nested structure for this complex: (24xP00533, 2x7644, 2x5667, 2x5675, 8xQ16543, 8xP07900, 2xP01133, 2x5686, 2x9176). Reactome uses a nested structure for complexes, which cannot be fully represented in SBML Level 3 Version 1 core
- PIK3CA:PIK3R1 [cytosol]: symbol species_1806218; initial 1.83792; Reactome R-HSA-1806218; UniProt P42336 PIK3CA; UniProt P27986 PIK3R1; Reactome R-MMU-1806218; Reactome R-RNO-1806218; Reactome R-CFA-1806218; Reactome R-BTA-1806218; Reactome R-SSC-1806218. Derived from a Reactome Complex. Here is Reactomes nested structure for this complex: (P42336, P27986). Reactome uses a nested structure for complexes, which cannot be fully represented in SBML Level 3 Version 1 core
- Ligand-responsive p-6Y-EGFR mutants:GRB2:GAB1 [plasma membrane]: symbol species_1226015; initial 0.888095; Reactome R-HSA-1226015; UniProt P00533 EGFR; UniProt Q16543 CDC37; UniProt P07900 HSP90AA1; UniProt Q13480 GAB1; UniProt P62993 GRB2; UniProt P01133 EGF. Derived from a Reactome Complex. Here is Reactomes nested structure for this complex: (100xP00533, 16xQ16543, 16xP07900, Q13480, P62993, 4xP01133). Reactome uses a nested structure for complexes, which cannot be fully represented in SBML Level 3 Version 1 core
- Ligand-responsive p-6Y-EGFR mutants:GRB2:SOS1 [plasma membrane]: symbol species_1225859; initial 1.91266; Reactome R-HSA-1225859; UniProt P00533 EGFR; UniProt Q07889 SOS1; UniProt Q16543 CDC37; UniProt P07900 HSP90AA1; UniProt P01133 EGF; UniProt P62993 GRB2. Derived from a Reactome Complex. Here is Reactomes nested structure for this complex: (100xP00533, Q07889, 16xQ16543, 16xP07900, 4xP01133, P62993). Reactome uses a nested structure for complexes, which cannot be fully represented in SBML Level 3 Version 1 core
- ATP [cytosol]: symbol species_113592; initial 1.57286; CHEBI:30616; Reactome R-ALL-113592. Derived from a Reactome SimpleEntity. This is a small compound
- PI(3,4,5)P3 [plasma membrane]: symbol species_179838; initial 1.48075; CHEBI:57836; Reactome R-ALL-179838. Derived from a Reactome SimpleEntity. This is a small compound
- p-5Y-EGFRvIII:p-Y349,Y350-SHC1:GRB2:SOS1 [plasma membrane]: symbol species_5637704; initial 2.91833; Reactome R-HSA-5637704; UniProt P00533 EGFR; UniProt Q07889 SOS1; UniProt Q16543 CDC37; UniProt P07900 HSP90AA1; UniProt P29353 SHC1; UniProt P62993 GRB2. Derived from a Reactome Complex. Here is Reactomes nested structure for this complex: (2xP00533, Q07889, 4xQ16543, 4xP07900, P29353, P62993). Reactome uses a nested structure for complexes, which cannot be fully represented in SBML Level 3 Version 1 core
- GTP [cytosol]: symbol species_29438; initial 0.87755; CHEBI:37565; Reactome R-ALL-29438. Derived from a Reactome SimpleEntity. This is a small compound
- Ligand-responsive p-6Y-EGFR mutants:CBL [plasma membrane]: symbol species_1225855; initial 2.31407; Reactome R-HSA-1225855; UniProt P22681 CBL; UniProt P00533 EGFR; UniProt Q16543 CDC37; UniProt P07900 HSP90AA1; UniProt P01133 EGF. Derived from a Reactome Complex. Here is Reactomes nested structure for this complex: (2xP22681, 100xP00533, 16xQ16543, 16xP07900, 4xP01133). Reactome uses a nested structure for complexes, which cannot be fully represented in SBML Level 3 Version 1 core
- Cetuximab [extracellular region]: symbol species_1248673; initial 1.58023; Reactome R-ALL-1248673. Derived from a Reactome ProteinDrug. A drug
- Non-covalent EGFR tyrosine kinase inhibitors [cytosol]: symbol species_1216523; initial 2.30974; Reactome R-ALL-1216523. Derived from a Reactome DefinedSet. This is a list of alternative entities, any of which can perform the given function
- CBL [cytosol]: symbol species_112199; initial 1.20069; UniProt P22681 CBL; Reactome R-HSA-112199; Reactome R-MMU-112199; Reactome R-RNO-112199; Reactome R-CFA-112199; Reactome R-BTA-112199; Reactome R-SSC-112199; Reactome R-DRE-112199. Derived from a Reactome EntityWithAccessionedSequence. This is a protein
- EGFRvIII mutant:HSP90:CDC37 [plasma membrane]: symbol species_1248004; initial 2.67459; Reactome R-HSA-1248004; UniProt P00533 EGFR; UniProt Q16543 CDC37; UniProt P07900 HSP90AA1. Derived from a Reactome Complex. Here is Reactomes nested structure for this complex: (P00533, 2xQ16543, 2xP07900). Reactome uses a nested structure for complexes, which cannot be fully represented in SBML Level 3 Version 1 core
- SHC1 [cytosol]: symbol species_74680; initial 0.849944; UniProt P29353 SHC1; Reactome R-HSA-74680; Reactome R-MMU-74680; Reactome R-RNO-74680; Reactome R-CFA-74680; Reactome R-BTA-74680; Reactome R-SSC-74680; Reactome R-DRE-74680. Derived from a Reactome EntityWithAccessionedSequence. This is a protein
- p21 RAS:GDP [plasma membrane]: symbol species_109796; initial 1.05738; Reactome R-HSA-109796; UniProt P01111 NRAS; UniProt P01116 KRAS; UniProt P01112 HRAS; CHEBI:58189; Reactome R-MMU-109796; Reactome R-RNO-109796; Reactome R-CFA-109796. Derived from a Reactome Complex. Here is Reactomes nested structure for this complex: (P01111, P01116, P01112, P01116, 58189). Reactome uses a nested structure for complexes, which cannot be fully represented in SBML Level 3 Version 1 core
- Active dimers of ligand-responsive EGFR mutants [plasma membrane]: symbol species_1220582; initial 2.42317; Reactome R-HSA-1220582; UniProt P00533 EGFR; UniProt Q16543 CDC37; UniProt P07900 HSP90AA1; UniProt P01133 EGF. Derived from a Reactome DefinedSet. This is a list of alternative entities, any of which can perform the given function
- HSP90 [cytosol]: symbol species_1221657; initial 2.75708; Reactome R-HSA-1221657; UniProt P07900 HSP90AA1; Reactome R-MMU-1221657; Reactome R-RNO-1221657; Reactome R-CFA-1221657; Reactome R-BTA-1221657; Reactome R-SSC-1221657; Reactome R-DRE-1221657. Derived from a Reactome Complex. Here is Reactomes nested structure for this complex: (2xP07900). Reactome uses a nested structure for complexes, which cannot be fully represented in SBML Level 3 Version 1 core
- Ligand-responsive p-6Y-EGFR mutants:GRB2:GAB1:PI3K [plasma membrane]: symbol species_1226013; initial 0.209266; Reactome R-HSA-1226013; UniProt P42336 PIK3CA; UniProt P00533 EGFR; UniProt Q16543 CDC37; UniProt P07900 HSP90AA1; UniProt Q13480 GAB1; UniProt P62993 GRB2; UniProt P01133 EGF. Derived from a Reactome Complex. Here is Reactomes nested structure for this complex: (P42336, 100xP00533, 16xQ16543, 16xP07900, Q13480, P62993, 4xP01133, P27986). Reactome uses a nested structure for complexes, which cannot be fully represented in SBML Level 3 Version 1 core
- CDC37 [cytosol]: symbol species_1225828; initial 2.84798; Reactome R-HSA-1225828; UniProt Q16543 CDC37; Reactome R-MMU-1225828; Reactome R-RNO-1225828; Reactome R-CFA-1225828; Reactome R-BTA-1225828; Reactome R-SSC-1225828; Reactome R-DRE-1225828. Derived from a Reactome Complex. Here is Reactomes nested structure for this complex: (2xQ16543). Reactome uses a nested structure for complexes, which cannot be fully represented in SBML Level 3 Version 1 core
- EGF-like ligands:EGFR Dimer:Covalent EGFR TKIs [plasma membrane]: symbol species_1225979; initial 1.57799; Reactome R-HSA-1225979; UniProt P15514 AREG; UniProt P01135 TGFA; UniProt P01133 EGF; UniProt O14944 EREG; UniProt P00533 EGFR; UniProt Q99075 HBEGF; UniProt P35070 BTC. Derived from a Reactome Complex. Here is Reactomes nested structure for this complex: (5667, 5675, 2xP15514, 2xP01135, 2xP01133, 5686, 9176, 2xO14944, 2xP00533, 7644, 2xQ99075, 2xP35070, 2xQ6UW88). Reactome uses a nested structure for complexes, which cannot be fully represented in SBML Level 3 Version 1 core
- EGFRvIII mutant dimer [plasma membrane]: symbol species_1248010; initial 0.258168; Reactome R-HSA-1248010; UniProt P00533 EGFR; UniProt Q16543 CDC37; UniProt P07900 HSP90AA1. Derived from a Reactome Complex. Here is Reactomes nested structure for this complex: (2xP00533, 4xQ16543, 4xP07900). Reactome uses a nested structure for complexes, which cannot be fully represented in SBML Level 3 Version 1 core
- GRB2-1:SOS1 [cytosol]: symbol species_109797; initial 0.576642; Reactome R-HSA-109797; UniProt Q07889 SOS1; UniProt P62993 GRB2; Reactome R-MMU-109797; Reactome R-RNO-109797; Reactome R-CFA-109797; Reactome R-BTA-109797; Reactome R-SSC-109797. Derived from a Reactome Complex. Here is Reactomes nested structure for this complex: (Q07889, P62993). Reactome uses a nested structure for complexes, which cannot be fully represented in SBML Level 3 Version 1 core
- EGFR [plasma membrane]: symbol species_179837; initial 1.98968; UniProt P00533 EGFR; Reactome R-HSA-179837; Reactome R-MMU-179837; Reactome R-RNO-179837; Reactome R-CFA-179837; Reactome R-BTA-179837; Reactome R-SSC-179837; Reactome R-DRE-179837. Derived from a Reactome EntityWithAccessionedSequence. This is a protein
- Ligand responsive p-6Y-EGFR mutants:p-Y349,350-SHC1:GRB2:SOS1 [plasma membrane]: symbol species_1225856; initial 2.6707; Reactome R-HSA-1225856; UniProt P00533 EGFR; UniProt Q07889 SOS1; UniProt Q16543 CDC37; UniProt P07900 HSP90AA1; UniProt P01133 EGF; UniProt P29353 SHC1; UniProt P62993 GRB2. Derived from a Reactome Complex. Here is Reactomes nested structure for this complex: (100xP00533, Q07889, 16xQ16543, 16xP07900, 4xP01133, P29353, P62993). Reactome uses a nested structure for complexes, which cannot be fully represented in SBML Level 3 Version 1 core
- EGFRvIII [plasma membrane]: symbol species_1214162; initial 1.04668; UniProt P00533 EGFR; Reactome R-HSA-1214162. Derived from a Reactome EntityWithAccessionedSequence. This is a protein EGFR V30_R297delinsG mutant of EGFR, commonly known as EGFRvIII, is found in ~25% high-grade glioblastomas and can also be found in squamous cell carcinoma of the lung. EGFRvIII lacks the ligand biding domain and is constitutively active.
- p-5Y-EGFRvIII:GRB2:GAB1 [plasma membrane]: symbol species_5637694; initial 0.192514; Reactome R-HSA-5637694; UniProt P00533 EGFR; UniProt Q16543 CDC37; UniProt P07900 HSP90AA1; UniProt Q13480 GAB1; UniProt P62993 GRB2. Derived from a Reactome Complex. Here is Reactomes nested structure for this complex: (2xP00533, 4xQ16543, 4xP07900, Q13480, P62993). Reactome uses a nested structure for complexes, which cannot be fully represented in SBML Level 3 Version 1 core
- Ligand-responsive EGFR mutants [plasma membrane]: symbol species_1182966; initial 0.0600691; Reactome R-HSA-1182966; UniProt P00533 EGFR. Derived from a Reactome DefinedSet. This is a list of alternative entities, any of which can perform the given function
- EGFR:Cetuximab [plasma membrane]: symbol species_1248675; initial 1.37311; Reactome R-HSA-1248675; UniProt P00533 EGFR. Derived from a Reactome Complex. Here is Reactomes nested structure for this complex: (P00533, 6882). Reactome uses a nested structure for complexes, which cannot be fully represented in SBML Level 3 Version 1 core
- p-5Y-EGFRvIII:p-Y771,Y783,Y1254-PLCG1 [plasma membrane]: symbol species_5637706; initial 0.189288; Reactome R-HSA-5637706; UniProt P00533 EGFR; UniProt P19174 PLCG1; UniProt Q16543 CDC37; UniProt P07900 HSP90AA1. Derived from a Reactome Complex. Here is Reactomes nested structure for this complex: (2xP00533, P19174, 4xQ16543, 4xP07900). Reactome uses a nested structure for complexes, which cannot be fully represented in SBML Level 3 Version 1 core

Reactions
1. Phosphorylation of CBL by ligand-responsive p-6Y-EGFR mutants: 2 ATP [cytosol] + Ligand-responsive p-6Y-EGFR mutants:CBL [plasma membrane] => 2 ADP [cytosol] + Ligand-responsive p-6Y-EGFR mutants:p-Y371-CBL [plasma membrane]
   catalyst: Ligand-responsive p-6Y-EGFR mutants:CBL [plasma membrane]
   rate = species_1225855 * 1 * k_forcat_reaction_1225960 * (speciesreference_1225960_input_113592 / k_reaction_1225960_species_113592)^2 * (speciesreference_1225960_input_1225855 / k_reaction_1225960_species_1225855)^1 / ((1 + speciesreference_1225960_input_113592 / k_reaction_1225960_species_113592 + (speciesreference_1225960_input_113592 / k_reaction_1225960_species_113592)^2) * (1 + speciesreference_1225960_input_1225855 / k_reaction_1225960_species_1225855))
   Reactome R-HSA-1225960, GO:0004713, EC 2.7.10.2, DOID:162, PMID 16849543
   EGFR L858R mutant was shown to directly phosphorylate CBL on tyrosine residue Y371. Other EGFR cancer mutants with phosphorylation of tyrosine Y1069 (i.e. Y1045 in the mature protein) are assumed to bind and phosphorylate CBL in a manner similar to the wild-type EGFR.
2. Binding of GRB2:SOS1 complex to phosphorylated ligand-responsive EGFR mutants: GRB2-1:SOS1 [cytosol] + Ligand-responsive p-6Y-EGFR mutant dimers [plasma membrane] => Ligand-responsive p-6Y-EGFR mutants:GRB2:SOS1 [plasma membrane]
   rate = k_forcat_reaction_1225950 * species_109797 * species_1181062
   Reactome R-HSA-1225950, DOID:162, PMID 15284455, PMID 16187797, PMID 17712310, PMID 17177598, PMID 15118073, PMID 15329413
   Direct binding of GRB2:SOS1 complex to phosphorylated homodimers of EGFR cancer mutants has not been tested. GRB2 binds to phosphorylated tyrosine residues Y1068 and Y1086 (corresponding to Y1092 and Y1110, respectively, when counting from the first amino acid of the EGFR precursor, prior to cleavage of the 24-amino acid signal peptide at the N-terminus). Phosphorylation of Y1068 (i.e. Y1092) has been directly demonstrated in the following EGFR cancer mutants: EGFR L858R mutant (Sordella et al. 2004, Lynch et al. 2004, Greulich et al. 2005, Yang et al. 2006, Choi et al. 2007); EGFR G719S mutant (Greulich et al. 2005, Choi et al. 2007); EGFR L747_P753insS mutant (Sordella et al. 2004, Lynch et al. 2004, Choi et al. 2007); EGFR L747_A750delinsP (Greulich et al. 2005); EGFR L747_S752del mutan